Protein: Fyn (Fyn proto-oncogene, Src family tyrosine kinase)
Organism: Mus musculus
Source: PhosphoSitePlus regulatory sites
Protein type: EC 2.7.10.2; KINASE; Kinase, protein; Oncoprotein; Protein kinase, TK; Protein kinase, tyrosine (non-receptor)
UniProt: P39688

Modified sites with a known effect (3):
- Y28 phosphorylation: SLNQSSGyRYGTDPT | function: enzymatic activity, inhibited | note: Y527F mutation converted Fyn into a dominant oncoprotein, capable of full transformation of rodent fibroblasts. | PMID 8144681
- Y420 phosphorylation: RLIEDNEyTARQGAK | domain PK_Tyr_Ser-Thr | function: enzymatic activity, induced | PMID 12545173; 16339530; 23602477
- Y531 phosphorylation: FTATEPQyQPGENL_ | function: enzymatic activity, inhibited | process: endocytosis, induced; signaling pathway regulation | note: induces JNK signaling | PMID 16339530; 35500650
